4-hydroxy-2-oxovalerate aldolase
Rhea reaction RHEA:22624

Enzyme classification: EC 4.1.3.39, 4-hydroxy-2-oxovalerate aldolase
Equation: (S)-4-hydroxy-2-oxopentanoate = acetaldehyde + pyruvate
Left side:
- (S)-4-hydroxy-2-oxopentanoate: CHEBI:73143; formula C5H7O4, charge -1; SMILES C[C@H](O)CC(=O)C(=O)[O-]
Right side:
- acetaldehyde: CHEBI:15343; formula C2H4O, charge 0; SMILES CC=O
- pyruvate: CHEBI:15361; formula C3H3O3, charge -1; SMILES CC(=O)C(=O)[O-]
Reaction SMILES (left to right): C[C@H](O)CC(=O)C(=O)[O-]>>[H]C(C)=O.CC(=O)C(=O)[O-]
Status: approved, chemically balanced.
Gene Ontology function: GO:0008701 4-hydroxy-2-oxovalerate aldolase activity
Cross-references: EcoCyc MHPELY-RXN; MetaCyc MHPELY-RXN; KEGG R00750

Enzymes curated in Swiss-Prot (174 proteins, 115 organisms):
- Mycobacterium tuberculosis (strain ATCC 25618 / H37Rv): hsaF, 4-hydroxy-2-oxohexanoate aldolase (P9WMK5; physiological direction left-to-right; experimental; PMID:23614353)
- Paraburkholderia xenovorans (strain LB400): bphI, 4-hydroxy-2-oxovalerate aldolase 4 (P51015; experimental; PMID:19476337); Bxeno_B0695, 4-hydroxy-2-oxovalerate aldolase 3 (Q13QH6; by sequence model); amnG, 4-hydroxy-2-oxovalerate aldolase 2 (Q13VU3; by sequence model); Bxeno_A0904, 4-hydroxy-2-oxovalerate aldolase 1 (Q143P7; by sequence model)
- Pseudomonas sp. (strain CF600): dmpG, 4-hydroxy-2-oxovalerate aldolase (P51016; experimental; PMID:8419288)
- Thermus thermophilus (strain ATCC 27634 / DSM 579 / HB8): TTHB246, 4-hydroxy-2-oxovalerate aldolase (Q53WI0; experimental; PMID:22316175)
- Acidovorax sp. (strain JS42): Ajs_0224, 4-hydroxy-2-oxovalerate aldolase (A1W2K3; by sequence model)
- Albidiferax ferrireducens (strain ATCC BAA-621 / DSM 15236 / T118) (Rhodoferax ferrireducens): Rfer_0454, 4-hydroxy-2-oxovalerate aldolase (Q221U7; by sequence model)
- Alkalilimnicola ehrlichii (strain ATCC BAA-1101 / DSM 17681 / MLHE-1): Mlg_2462, 4-hydroxy-2-oxovalerate aldolase (Q0A5T5; by sequence model)
- Azoarcus olearius: lapG, 4-hydroxy-2-oxovalerate aldolase 1 (A1K6L9; by sequence model); mhpE, 4-hydroxy-2-oxovalerate aldolase 2 (A1K6Y4; by sequence model); nahM, 4-hydroxy-2-oxovalerate aldolase 3 (A1K893; by sequence model)
- Azotobacter vinelandii (strain DJ / ATCC BAA-1303): Avin_42120, 4-hydroxy-2-oxovalerate aldolase 4 (C1DF10; by sequence model); xylK, 4-hydroxy-2-oxovalerate aldolase 1 (C1DMT5; by sequence model); lapG, 4-hydroxy-2-oxovalerate aldolase 3 (C1DN55; by sequence model); mphE, 4-hydroxy-2-oxovalerate aldolase 2 (C1DRJ0; by sequence model)
- Bacillus cereus (strain 03BB102): dmpG, 4-hydroxy-2-oxovalerate aldolase (C1ERL7; by sequence model)
- Bacillus cereus (strain ATCC 10987 / NRS 248): BCE_2157, 4-hydroxy-2-oxovalerate aldolase (Q739I4; by sequence model)
- Bacillus thuringiensis (strain Al Hakam): BALH_1844, 4-hydroxy-2-oxovalerate aldolase (A0RD70; by sequence model)
- Bordetella avium (strain 197N): bphF, 4-hydroxy-2-oxovalerate aldolase (Q2KXU5; by sequence model)
- Brevibacillus brevis (strain 47 / JCM 6285 / NBRC 100599): BBR47_29780, 4-hydroxy-2-oxovalerate aldolase (C0ZDU6; by sequence model)
- Burkholderia cenocepacia (strain ATCC BAA-245 / DSM 16553 / LMG 16656 / NCTC 13227 / J2315 / CF5610) (Burkholderia cepacia (strain J2315)): BceJ2315_55580, 4-hydroxy-2-oxovalerate aldolase 2 (B4EFI7; by sequence model); bphI, 4-hydroxy-2-oxovalerate aldolase 1 (B4EK78; by sequence model)
- Burkholderia lata (strain ATCC 17760 / DSM 23089 / LMG 22485 / NCIMB 9086 / R18194 / 383): Bcep18194_B2959, 4-hydroxy-2-oxovalerate aldolase 3 (Q390P6; by sequence model); Bcep18194_B1457, 4-hydroxy-2-oxovalerate aldolase 2 (Q396P0; by sequence model); Bcep18194_B1188, 4-hydroxy-2-oxovalerate aldolase 1 (Q397Q9; by sequence model); Bcep18194_C7644, 4-hydroxy-2-oxovalerate aldolase 4 (Q39LH8; by sequence model)
- Burkholderia pseudomallei (strain 1106a): BURPS1106A_A2454, 4-hydroxy-2-oxovalerate aldolase (A3P825; by sequence model)
- Burkholderia pseudomallei (strain 1710b): mhpE, 4-hydroxy-2-oxovalerate aldolase (Q3JK55; by sequence model)
- Burkholderia pseudomallei (strain 668): mhpE, 4-hydroxy-2-oxovalerate aldolase (A3NML2; by sequence model)
- Burkholderia pseudomallei (strain K96243): mhpE, 4-hydroxy-2-oxovalerate aldolase (Q63JB1; by sequence model)
- Burkholderia thailandensis (strain ATCC 700388 / DSM 13276 / CCUG 48851 / CIP 106301 / E264): mhpE, 4-hydroxy-2-oxovalerate aldolase (Q2T7S9; by sequence model)
- Burkholderia vietnamiensis (strain G4 / LMG 22486) (Burkholderia cepacia (strain R1808)): Bcep1808_5384, 4-hydroxy-2-oxovalerate aldolase 1 (A4JPX7; by sequence model); Bcep1808_7605, 4-hydroxy-2-oxovalerate aldolase 2 (A4JW25; by sequence model)
- Carboxydothermus hydrogenoformans (strain ATCC BAA-161 / DSM 6008 / Z-2901): mhpE, 4-hydroxy-2-oxovalerate aldolase (Q3ACM0; by sequence model)
- Chloroflexus aggregans (strain MD-66 / DSM 9485): Cagg_2034, 4-hydroxy-2-oxovalerate aldolase (B8GBV5; by sequence model)
- Chloroflexus aurantiacus (strain ATCC 29364 / DSM 637 / Y-400-fl): Chy400_1473, 4-hydroxy-2-oxovalerate aldolase (B9LCM1; by sequence model)
- Chloroflexus aurantiacus (strain ATCC 29366 / DSM 635 / J-10-fl): Caur_1351, 4-hydroxy-2-oxovalerate aldolase (A9W9U3; by sequence model)
- Comamonas testosteroni (Pseudomonas testosteroni): tesG, 4-hydroxy-2-oxovalerate aldolase 2 (Q83VZ3; by sequence model); aphG, 4-hydroxy-2-oxovalerate aldolase 3 (Q9RHN1; by sequence model); mhpE, 4-hydroxy-2-oxovalerate aldolase 1 (Q9S152; by sequence model)
- Cupriavidus metallidurans (strain ATCC 43123 / DSM 2839 / NBRC 102507 / CH34) (Ralstonia metallidurans): Rmet_5209, 4-hydroxy-2-oxovalerate aldolase 2 (Q1LCQ8; by sequence model); Rmet_1319, 4-hydroxy-2-oxovalerate aldolase 1 (Q1LNS4; by sequence model)
- Cupriavidus necator (strain ATCC 17699 / DSM 428 / KCTC 22496 / NCIMB 10442 / H16 / Stanier 337) (Ralstonia eutropha): bpHI, 4-hydroxy-2-oxovalerate aldolase 3 (Q0K3N2; by sequence model); H16_B0552, 4-hydroxy-2-oxovalerate aldolase 2 (Q0K3S5; by sequence model); H16_A1807, 4-hydroxy-2-oxovalerate aldolase 1 (Q0KAQ9; by sequence model)
- Cupriavidus pinatubonensis (strain JMP 134 / LMG 1197) (Cupriavidus necator (strain JMP 134)): Reut_B5823, 4-hydroxy-2-oxovalerate aldolase (Q46NW8; by sequence model)
- Cupriavidus taiwanensis (strain DSM 17343 / BCRC 17206 / CCUG 44338 / CIP 107171 / LMG 19424 / R1) (Ralstonia taiwanensis (strain LMG 19424)): mhpE, 4-hydroxy-2-oxovalerate aldolase (B2AIJ5; by sequence model)
- Dechloromonas aromatica (strain RCB): Daro_3808, 4-hydroxy-2-oxovalerate aldolase 5 (Q479E5; by sequence model); Daro_3782, 4-hydroxy-2-oxovalerate aldolase 4 (Q479H0; by sequence model); Daro_3238, 4-hydroxy-2-oxovalerate aldolase 3 (Q47B13; by sequence model); Daro_1356, 4-hydroxy-2-oxovalerate aldolase 2 (Q47GC6; by sequence model); Daro_0907, 4-hydroxy-2-oxovalerate aldolase 1 (Q47HL8; by sequence model)
- Desulfitobacterium hafniense (strain DSM 10664 / DCB-2): Dhaf_1245, 4-hydroxy-2-oxovalerate aldolase (B8G187; by sequence model)
- Escherichia coli (strain 55989 / EAEC): mhpE, 4-hydroxy-2-oxovalerate aldolase (B7L508; by sequence model)
- Escherichia coli (strain ATCC 8739 / DSM 1576 / NBRC 3972 / NCIMB 8545 / WDCM 00012 / Crooks): mhpE, 4-hydroxy-2-oxovalerate aldolase (B1J0S7; by sequence model)
- Escherichia coli (strain K12): mhpE, 4-hydroxy-2-oxovalerate aldolase (P51020; by sequence model)
- Escherichia coli (strain SE11): mhpE, 4-hydroxy-2-oxovalerate aldolase (B6HZX8; by sequence model)
- Escherichia coli (strain SMS-3-5 / SECEC): mhpE, 4-hydroxy-2-oxovalerate aldolase (B1LIN7; by sequence model)
- Escherichia coli O139:H28 (strain E24377A / ETEC): mhpE, 4-hydroxy-2-oxovalerate aldolase (A7ZI99; by sequence model)
- Escherichia coli O157:H7: mhpE, 4-hydroxy-2-oxovalerate aldolase (Q8X5J8; by sequence model)
- Escherichia coli O157:H7 (strain EC4115 / EHEC): mhpE, 4-hydroxy-2-oxovalerate aldolase (B5Z2Q7; by sequence model)
- Escherichia coli O17:K52:H18 (strain UMN026 / ExPEC): mhpE, 4-hydroxy-2-oxovalerate aldolase (B7N8Q9; by sequence model)
- Escherichia coli O7:K1 (strain IAI39 / ExPEC): mhpE, 4-hydroxy-2-oxovalerate aldolase (B7NK03; by sequence model)
- Escherichia coli O8 (strain IAI1): mhpE, 4-hydroxy-2-oxovalerate aldolase (B7M300; by sequence model)
- Escherichia coli O81 (strain ED1a): mhpE, 4-hydroxy-2-oxovalerate aldolase (B7MPB9; by sequence model)
- Escherichia coli O9:H4 (strain HS): mhpE, 4-hydroxy-2-oxovalerate aldolase (A7ZWZ9; by sequence model)
- Geobacillus genomosp. 3: nahM, 4-hydroxy-2-oxovalerate aldolase (Q764S0; by sequence model)
- Geobacillus stearothermophilus (Bacillus stearothermophilus): pheE, 4-hydroxy-2-oxovalerate aldolase (B0VXM7; by sequence model)
- Geobacillus thermodenitrificans (strain NG80-2): nbaI, 4-hydroxy-2-oxovalerate aldolase (A4IT42; by sequence model)
- Klebsiella pneumoniae subsp. pneumoniae (strain ATCC 700721 / MGH 78578): mhpE, 4-hydroxy-2-oxovalerate aldolase (A6TAC4; by sequence model)
- Klebsiella variicola (strain 342) (Klebsiella pneumoniae): mhpE, 4-hydroxy-2-oxovalerate aldolase (B5XQJ4; by sequence model)
- Leptothrix cholodnii (strain ATCC 51168 / LMG 8142 / SP-6) (Leptothrix discophora (strain SP-6)): Lcho_3340, 4-hydroxy-2-oxovalerate aldolase (B1Y2E5; by sequence model)
- Marinomonas sp. (strain MWYL1): Mmwyl1_3801, 4-hydroxy-2-oxovalerate aldolase (A6W1X1; by sequence model)
- Metapseudomonas furukawaii (Pseudomonas furukawaii): salH, 4-hydroxy-2-oxovalerate aldolase 1 (Q4F8H9; by sequence model); bphX3, 4-hydroxy-2-oxovalerate aldolase 2 (Q52040; by sequence model)
- Methylibium petroleiphilum (strain ATCC BAA-1232 / LMG 22953 / PM1): Mpe_A2266, 4-hydroxy-2-oxovalerate aldolase 1 (A2SI33; by sequence model); Mpe_A3321, 4-hydroxy-2-oxovalerate aldolase 2 (A2SL35; by sequence model)
- Methylocella silvestris (strain DSM 15510 / CIP 108128 / LMG 27833 / NCIMB 13906 / BL2): Msil_1479, 4-hydroxy-2-oxovalerate aldolase (B8ESV2; by sequence model)
- Moorella thermoacetica (strain ATCC 39073 / JCM 9320): Moth_1775, 4-hydroxy-2-oxovalerate aldolase (Q2RHL3; by sequence model)
- Mycobacterium avium (strain 104): MAV_0627, 4-hydroxy-2-oxovalerate aldolase (A0QAG9; by sequence model)
- Mycobacterium bovis (strain ATCC BAA-935 / AF2122/97): hsaF, 4-hydroxy-2-oxohexanoate aldolase (Q7TW97; physiological direction left-to-right; by sequence model)
- Mycobacterium bovis (strain BCG / Pasteur 1173P2): hsaF, 4-hydroxy-2-oxohexanoate aldolase (A1KPL9; physiological direction left-to-right; by sequence model)
- Mycobacterium bovis (strain BCG / Tokyo 172 / ATCC 35737 / TMC 1019): hsaF, 4-hydroxy-2-oxohexanoate aldolase (C1AHZ2; physiological direction left-to-right; by sequence model)
- Mycobacterium marinum (strain ATCC BAA-535 / M): MMAR_1506, 4-hydroxy-2-oxovalerate aldolase 1 (B2HGH1; by sequence model); MMAR_5021, 4-hydroxy-2-oxovalerate aldolase 2 (B2HI25; by sequence model)
- Mycobacterium sp. (strain JLS): Mjls_4224, 4-hydroxy-2-oxovalerate aldolase 1 (A3Q4B9; by sequence model); Mjls_5042, 4-hydroxy-2-oxovalerate aldolase 2 (A3Q6M9; by sequence model)
- Mycobacterium sp. (strain KMS): Mkms_4747, 4-hydroxy-2-oxovalerate aldolase 1 (A1UM80; by sequence model); Mkms_5835, 4-hydroxy-2-oxovalerate aldolase 2 (A1UQA1; by sequence model)
- Mycobacterium sp. (strain MCS): Mmcs_5438, 4-hydroxy-2-oxovalerate aldolase 2 (Q1B0P6; by sequence model); Mmcs_4659, 4-hydroxy-2-oxovalerate aldolase 1 (Q1B2X1; by sequence model)
- Mycobacterium tuberculosis (strain ATCC 25177 / H37Ra): hsaF, 4-hydroxy-2-oxohexanoate aldolase (A5U8K8; physiological direction left-to-right; by sequence model)
- Mycobacterium tuberculosis (strain CDC 1551 / Oshkosh): hsaF, 4-hydroxy-2-oxohexanoate aldolase (P9WMK4; physiological direction left-to-right; by sequence model)
- Mycobacterium ulcerans (strain Agy99): MUL_2435, 4-hydroxy-2-oxovalerate aldolase 1 (A0PR18; by sequence model); MUL_4095, 4-hydroxy-2-oxovalerate aldolase 2 (A0PUX2; by sequence model)
- Mycobacteroides abscessus (strain ATCC 19977 / DSM 44196 / CCUG 20993 / CIP 104536 / JCM 13569 / NCTC 13031 / TMC 1543 / L948) (Mycobacterium abscessus): MAB_0626, 4-hydroxy-2-oxovalerate aldolase 1 (B1MH40; by sequence model); MAB_4375, 4-hydroxy-2-oxovalerate aldolase 2 (B1MJT9; by sequence model)
- Mycolicibacterium gilvum (strain PYR-GCK) (Mycobacterium gilvum (strain PYR-GCK)): Mflv_1522, 4-hydroxy-2-oxovalerate aldolase (A4T7U4; by sequence model)
- Mycolicibacterium paratuberculosis (strain ATCC BAA-968 / K-10) (Mycobacterium paratuberculosis): MAP_0533, 4-hydroxy-2-oxovalerate aldolase (Q743Q8; by sequence model)
- Mycolicibacterium smegmatis (strain ATCC 700084 / mc(2)155) (Mycobacterium smegmatis): MSMEG_4150, 4-hydroxy-2-oxovalerate aldolase 1 (A0QZU2; by sequence model); bphI-2, 4-hydroxy-2-oxovalerate aldolase 2 (A0R4S6; by sequence model)
- Mycolicibacterium vanbaalenii (strain DSM 7251 / JCM 13017 / BCRC 16820 / KCTC 9966 / NRRL B-24157 / PYR-1) (Mycobacterium vanbaalenii): Mvan_0597, 4-hydroxy-2-oxovalerate aldolase 1 (A1T2N6; by sequence model); Mvan_4391, 4-hydroxy-2-oxovalerate aldolase 2 (A1TDB7; by sequence model); Mvan_5234, 4-hydroxy-2-oxovalerate aldolase 3 (A1TFQ5; by sequence model)
- Nocardia farcinica (strain IFM 10152): NFA_33200, 4-hydroxy-2-oxovalerate aldolase 3 (Q5YUH4; by sequence model); NFA_30510, 4-hydroxy-2-oxovalerate aldolase 2 (Q5YV93; by sequence model); NFA_4670, 4-hydroxy-2-oxovalerate aldolase 1 (Q5Z2N2; by sequence model)
- Nocardioides sp. (strain ATCC BAA-499 / JS614): Noca_1649, 4-hydroxy-2-oxovalerate aldolase 1 (A1SH77; by sequence model); Noca_2149, 4-hydroxy-2-oxovalerate aldolase 2 (A1SIM3; by sequence model)
- Novosphingobium aromaticivorans (Sphingomonas aromaticivorans): xylK, 4-hydroxy-2-oxovalerate aldolase (O85977; by sequence model); bphF, 4-hydroxy-2-oxovalerate aldolase (O86013)
- Novosphingobium aromaticivorans (strain ATCC 700278 / DSM 12444 / CCUG 56034 / CIP 105152 / NBRC 16084 / F199): Saro_3852, 4-hydroxy-2-oxovalerate aldolase 2 (A4XDT6; by sequence model); Saro_3687, 4-hydroxy-2-oxovalerate aldolase 1 (A4XF35; by sequence model)
- Paraburkholderia phymatum (strain DSM 17167 / CIP 108236 / LMG 21445 / STM815) (Burkholderia phymatum): Bphy_3510, 4-hydroxy-2-oxovalerate aldolase 1 (B2JLM6; by sequence model); Bphy_4539, 4-hydroxy-2-oxovalerate aldolase 2 (B2JQW0; by sequence model)
- Paraburkholderia phytofirmans (strain DSM 17436 / LMG 22146 / PsJN) (Burkholderia phytofirmans): Bphyt_1468, 4-hydroxy-2-oxovalerate aldolase (B2T2S2; by sequence model)
- Parafrankia sp. (strain EAN1pec): Franean1_2882, 4-hydroxy-2-oxovalerate aldolase 1 (A8LAA1; by sequence model); Franean1_4743, 4-hydroxy-2-oxovalerate aldolase 2 (A8LEP8; by sequence model)
- Pectobacterium atrosepticum (strain SCRI 1043 / ATCC BAA-672) (Erwinia carotovora subsp. atroseptica): mhpE, 4-hydroxy-2-oxovalerate aldolase (Q6D796; by sequence model)
- Pelotomaculum thermopropionicum (strain DSM 13744 / JCM 10971 / SI): PTH_0483, 4-hydroxy-2-oxovalerate aldolase (A5D523; by sequence model)
- Polaromonas naphthalenivorans (strain CJ2): Pnap_4142, 4-hydroxy-2-oxovalerate aldolase (A1VUV1; by sequence model)
- Polaromonas sp. (strain JS666 / ATCC BAA-500): Bpro_5136, 4-hydroxy-2-oxovalerate aldolase (Q120N9; by sequence model)
- Pseudoalteromonas translucida (strain TAC 125): mhpE, 4-hydroxy-2-oxovalerate aldolase (Q3IEQ9; by sequence model)
- Pseudomonas putida (Arthrobacter siderocapsulatus): nahM, 4-hydroxy-2-oxovalerate aldolase (P51017; by sequence model); xylK, 4-hydroxy-2-oxovalerate aldolase (P51019; by sequence model)
- Pseudomonas putida (strain ATCC 700007 / DSM 6899 / JCM 31910 / BCRC 17059 / LMG 24140 / F1): todH, 4-hydroxy-2-oxovalerate aldolase 1 (P51018; by sequence model); cmtG, 4-hydroxy-2-oxovalerate aldolase 2 (Q51983; by sequence model)
- Pseudomonas putida (strain W619): PputW619_2007, 4-hydroxy-2-oxovalerate aldolase 2 (B1J6Y1; by sequence model); PputW619_1984, 4-hydroxy-2-oxovalerate aldolase 1 (B1J6Y7; by sequence model)
- Pseudomonas sp: amnG, 4-hydroxy-2-oxovalerate aldolase (Q9KWS0; by sequence model)
- Pseudomonas sp. (strain KKS102): bphF, 4-hydroxy-2-oxovalerate aldolase (P51014; by sequence model)
- Ralstonia nicotianae (strain ATCC BAA-1114 / GMI1000) (Ralstonia solanacearum): dmpG, 4-hydroxy-2-oxovalerate aldolase (Q8XRF9; by sequence model)
- Ralstonia pickettii (strain 12J): Rpic_4617, 4-hydroxy-2-oxovalerate aldolase (B2UJF1; by sequence model)
- Rhizobium rhizogenes (strain K84 / ATCC BAA-868) (Agrobacterium radiobacter): Arad_7255, 4-hydroxy-2-oxovalerate aldolase (B9JML6; by sequence model)
- Rhizorhabdus wittichii (strain DSM 6014 / CCUG 31198 / JCM 15750 / NBRC 105917 / EY 4224 / RW1) (Sphingomonas wittichii): Swit_1641, 4-hydroxy-2-oxovalerate aldolase 1 (A5V6T8; by sequence model); Swit_2113, 4-hydroxy-2-oxovalerate aldolase 2 (A5V856; by sequence model); Swit_4923, 4-hydroxy-2-oxovalerate aldolase 3 (A5VGU4; by sequence model)
- Rhodococcus erythropolis (strain PR4 / NBRC 100887): RER_07410, 4-hydroxy-2-oxovalerate aldolase 1 (C0ZPX1; by sequence model); RER_57580, 4-hydroxy-2-oxovalerate aldolase 2 (C0ZU50; by sequence model)
- Rhodococcus jostii (strain RHA1): bphF, 4-hydroxy-2-oxovalerate aldolase (O05151); RHA1_ro10112, 4-hydroxy-2-oxovalerate aldolase 7 (Q0RWN1; by sequence model); RHA1_ro09019, 4-hydroxy-2-oxovalerate aldolase 6 (Q0RXC3; by sequence model); RHA1_ro08083, 4-hydroxy-2-oxovalerate aldolase 5 (Q0S006; by sequence model); RHA1_ro05801, 4-hydroxy-2-oxovalerate aldolase 4 (Q0S4F8; by sequence model); hsaF, 4-hydroxy-2-oxovalerate aldolase 3 (Q0S815; by sequence model); RHA1_ro03867, 4-hydroxy-2-oxovalerate aldolase 2 (Q0S9W9; by sequence model); RHA1_ro00515, 4-hydroxy-2-oxovalerate aldolase 1 (Q0SJD5; by sequence model)
- Rhodococcus opacus (strain B4): ROP_54050, 4-hydroxy-2-oxovalerate aldolase 4 (C1AVG2; by sequence model); ROP_58620, 4-hydroxy-2-oxovalerate aldolase 5 (C1AYB4; by sequence model); cmtG, 4-hydroxy-2-oxovalerate aldolase 1 (C1B7L0; by sequence model); ROP_37360, 4-hydroxy-2-oxovalerate aldolase 2 (C1B8I0; by sequence model); ROP_44500, 4-hydroxy-2-oxovalerate aldolase 3 (C1BAJ4; by sequence model); ROP_pROB02-02240, 4-hydroxy-2-oxovalerate aldolase 6 (C1BE28; by sequence model)
- Roseiflexus castenholzii (strain DSM 13941 / HLO8): Rcas_2410, 4-hydroxy-2-oxovalerate aldolase (A7NLU2; by sequence model)
- Roseiflexus sp. (strain RS-1): RoseRS_2573, 4-hydroxy-2-oxovalerate aldolase (A5UWE6; by sequence model)
- Salinispora arenicola (strain CNS-205): Sare_3900, 4-hydroxy-2-oxovalerate aldolase 1 (A8M1N0; by sequence model); Sare_4567, 4-hydroxy-2-oxovalerate aldolase 2 (A8M6W8; by sequence model)
- Salinispora tropica (strain ATCC BAA-916 / DSM 44818 / JCM 13857 / NBRC 105044 / CNB-440): Strop_3525, 4-hydroxy-2-oxovalerate aldolase (A4XAK7; by sequence model)
- Serratia proteamaculans (strain 568): mhpE, 4-hydroxy-2-oxovalerate aldolase (A8GG86; by sequence model)
- Shewanella halifaxensis (strain HAW-EB4): Shal_2088, 4-hydroxy-2-oxovalerate aldolase (B0TTS9; by sequence model)
- Shewanella pealeana (strain ATCC 700345 / ANG-SQ1): Spea_2116, 4-hydroxy-2-oxovalerate aldolase (A8H4E9; by sequence model)
- Shewanella woodyi (strain ATCC 51908 / MS32): Swoo_1390, 4-hydroxy-2-oxovalerate aldolase (B1KJK9; by sequence model)
- Shigella sonnei (strain Ss046): mhpE, 4-hydroxy-2-oxovalerate aldolase (Q3Z554; by sequence model)
- Sphingobium yanoikuyae (Sphingomonas yanoikuyae): xylK, 4-hydroxy-2-oxovalerate aldolase (A2TC45; by sequence model)
- Spirochaeta aurantia: 4-hydroxy-2-oxovalerate aldolase (Q0PHX9; by sequence model)
- Streptomyces coelicolor (strain ATCC BAA-471 / A3(2) / M145): SCP1.301, 4-hydroxy-2-oxovalerate aldolase (Q99PZ1; by sequence model)
- Streptomyces griseus subsp. griseus (strain JCM 4626 / CBS 651.72 / NBRC 13350 / KCC S-0626 / ISP 5235): SGR_564, 4-hydroxy-2-oxovalerate aldolase (B1VRH5; by sequence model)
- Streptomyces tendae: nikb, 4-hydroxy-2-oxovalerate aldolase (Q9X9Q0; by sequence model)
- Stutzerimonas stutzeri (Pseudomonas stutzeri): nahM, 4-hydroxy-2-oxovalerate aldolase (Q9ZI56; by sequence model)
- Thermomicrobium roseum (strain ATCC 27502 / DSM 5159 / P-2): trd_1392, 4-hydroxy-2-oxovalerate aldolase (B9L2J0; by sequence model)
- Verminephrobacter eiseniae (strain EF01-2): Veis_2781, 4-hydroxy-2-oxovalerate aldolase (A1WLL2; by sequence model)
- Xanthobacter versatilis: Xaut_0938, 4-hydroxy-2-oxovalerate aldolase (A7IDU6; by sequence model)

Literature: PMID:23614353, PMID:22081904, PMID:9098055
